Haiman2020 Functional enzyme states in the E.coli glycolytic proteome metabolic model (BioModels MODEL2012150003): PYK2 enzyme module reactions
Organism: Escherichia coli
5 reactions and 1 gene.

1. PYK21
   E_PYK2 + Adenosine diphosphate <=> E_PYK2_c_adp  (cytosol)
   Genes: b1676

2. PYK23
   E_PYK2_c_adp + Phosphoenolpyruvate <=> E_PYK2_c_pep_adp  (cytosol)
   Genes: b1676

3. PYK25
   E_PYK2_c_pep_adp <=> E_PYK2_c_pyr_atp  (cytosol)
   Genes: b1676

4. PYK24
   E_PYK2_c_pyr_atp <=> E_PYK2_c_atp + Pyruvate  (cytosol)
   Genes: b1676

5. PYK22
   E_PYK2_c_atp <=> Adenosine triphosphate + E_PYK2  (cytosol)
   Genes: b1676